Pathway: L-lysine biosynthesis via DAP pathway
Organism: Rickettsia conorii (strain ATCC VR-613 / Malish 7)

Class: Amino-acid biosynthesis

Sub-pathway: (S)-tetrahydrodipicolinate from L-aspartate
Step 1 of 4: Aspartokinase, gene lysC (RC1164), UniProt Q92GF9, EC 2.7.2.4
  L-aspartate + ATP = 4-phospho-L-aspartate + ADP [RHEA:23776]
Step 2 of 4: Aspartate-semialdehyde dehydrogenase, gene asd (RC0430), UniProt Q92IJ0, EC 1.2.1.11
  L-aspartate 4-semialdehyde + phosphate + NADP(+) = 4-phospho-L-aspartate + NADPH + H(+) [RHEA:24284]
  Evidence for the pathway: by sequence model
Step 3 of 4: 4-hydroxy-tetrahydrodipicolinate synthase, gene dapA (RC0595), UniProt Q92I25, EC 4.3.3.7
  L-aspartate 4-semialdehyde + pyruvate = (2S,4S)-4-hydroxy-2,3,4,5-tetrahydrodipicolinate + H2O + H(+) [RHEA:34171]
  Location: Cytoplasm
  Function: Catalyzes the condensation of (S)-aspartate-beta-semialdehyde [(S)-ASA] and pyruvate to 4-hydroxy-tetrahydrodipicolinate (HTPA).
  Evidence for the pathway: by sequence model
Step 4 of 4: 4-hydroxy-tetrahydrodipicolinate reductase, gene dapB (RC0190), UniProt Q92J79, EC 1.17.1.8
  (S)-2,3,4,5-tetrahydrodipicolinate + NAD(+) + H2O = (2S,4S)-4-hydroxy-2,3,4,5-tetrahydrodipicolinate + NADH + H(+) [RHEA:35323]
  (S)-2,3,4,5-tetrahydrodipicolinate + NADP(+) + H2O = (2S,4S)-4-hydroxy-2,3,4,5-tetrahydrodipicolinate + NADPH + H(+) [RHEA:35331]
  Location: Cytoplasm
  Evidence for the pathway: by sequence model

Sub-pathway: LL-2,6-diaminopimelate from (S)-tetrahydrodipicolinate (succinylase route)
Step 1 of 3: 2,3,4,5-tetrahydropyridine-2,6-dicarboxylate N-succinyltransferase, gene dapD (RC0243), UniProt Q92J26, EC 2.3.1.117
  (S)-2,3,4,5-tetrahydrodipicolinate + succinyl-CoA + H2O = (S)-2-succinylamino-6-oxoheptanedioate + CoA [RHEA:17325]
  Location: Cytoplasm
  Evidence for the pathway: by sequence model
Step 3 of 3: Succinyl-diaminopimelate desuccinylase, gene dapE (RC1347), UniProt Q92FY0, EC 3.5.1.18
  N-succinyl-(2S,6S)-2,6-diaminopimelate + H2O = (2S,6S)-2,6-diaminopimelate + succinate [RHEA:22608]
  Cofactors: Zn(2+), Co(2+)
  Function: Catalyzes the hydrolysis of N-succinyl-L,L-diaminopimelic acid (SDAP), forming succinate and LL-2,6-diaminopimelate (DAP), an intermediate involved in the bacterial biosynthesis of lysine and meso-diaminopimelic acid, an essential component of bacterial cell walls.
  Evidence for the pathway: by sequence model

Sub-pathway: DL-2,6-diaminopimelate from LL-2,6-diaminopimelate
Step 1 of 1: Diaminopimelate epimerase, gene dapF (RC0579), UniProt Q92I41, EC 5.1.1.7
  (2S,6S)-2,6-diaminopimelate = meso-2,6-diaminopimelate [RHEA:15393]
  Location: Cytoplasm
  Evidence for the pathway: by sequence model
